# 2-methylpropanoyl-CoA:(acceptor) 2,3-oxidoreductase
KEGG reaction R02661

## Equation
2-Methylpropanoyl-CoA + Acceptor <=> 2-Methylprop-2-enoyl-CoA + Reduced acceptor

## Compounds
Acceptor (C00028)
Reduced acceptor (C00030)
2-Methylpropanoyl-CoA (C00630, C25H42N7O17P3S)
2-Methylprop-2-enoyl-CoA (C03460, C25H40N7O17P3S)

## Substrate-product pairs
2-Methylpropanoyl-CoA / 2-Methylprop-2-enoyl-CoA (RC00148)

## Pathways
Valine, leucine and isoleucine degradation (map00280)
Metabolic pathways (map01100)

## Enzymes
1.3.99.3 Transferred to (EC 1.3.8.1)
1.3.99.13 Transferred to (EC 1.3.8.5)
and (EC 1.3.8.7)
(EC 1.3.99.-)

## Orthologs
butyryl-CoA dehydrogenase (ACADS, bcd, K00248): human ACADS
acyl-CoA dehydrogenase (ACADM, acd, K00249): human ACADM; Arabidopsis IBR3
short-chain 2-methylacyl-CoA dehydrogenase (ACADSB, K09478): human ACADSB
short-chain 2-methylacyl-CoA dehydrogenase (acdH, K11410)
isobutyryl-CoA dehydrogenase (ACAD8, K11538): human ACAD8

## References
Nguyen TV et al. Identification of isobutyryl-CoA dehydrogenase and its deficiency in humans. Mol Genet Metab 77:68-79 (2002) PMID:12359132
Andresen BS et al. Isolated 2-methylbutyrylglycinuria caused by short/branched-chain acyl-CoA dehydrogenase deficiency: identification of a new enzyme defect, resolution of its molecular basis, and evidence for distinct acyl-CoA dehydrogenases in isoleucine and valine metabolism. Am J Hum Genet 67:1095-103 (2000) PMID:11013134
